# S-(Formylmethyl)glutathione <=> Thiodiacetic acid
KEGG reaction R07114

Equation
S-(Formylmethyl)glutathione <=> Thiodiacetic acid

Compounds
  S-(Formylmethyl)glutathione (C14871, C12H19N3O7S)
  Thiodiacetic acid (C14872, C4H6O4S)

Substrate-product pairs
  S-(Formylmethyl)glutathione / Thiodiacetic acid (RC02510)

Pathways
  Metabolism of xenobiotics by cytochrome P450 (map00980)

Comment
  several steps reaction
